A lipid-related gene of Macaca mulatta (LIPID MAPS Proteome Database).

Catalytic Activity: Phosphatidylcholine + H(2)O = 1- acylglycerophosphocholine + a carboxylate.
Cofactor: Note=Binds 1 calcium ion per subunit. ;
Similarity: Belongs to the phospholipase A2 family.
Subcellular Location: Secreted
KEGG pathways: alpha-Linolenic acid metabolism; Arachidonic acid metabolism; Ether lipid metabolism; Fat digestion and absorption; Glycerophospholipid metabolism; Linoleic acid metabolism; Metabolic pathways; Pancreatic secretion; Ras signaling pathway; Vascular smooth muscle contraction
GO function: calcium ion binding (IEA); phospholipase A2 activity (IEA)
GO process: lipid catabolic process (IEA); phospholipid metabolic process (IEA)
GO component: extracellular region (IEA)
Domains: Phospholipase A2; Phospholipase A2 domain; Phospholipase A2, active site

Name of this entry: PLA2G5, phospholipase A2, group V (Macaca mulatta).